RHEA:39759: (5Z,8Z,11Z,14Z)-eicosatetraenoate + reduced [NADPH--hemoprotein reductase] + O2 = 19-hydroxy-(5Z,8Z,11Z,14Z)-eicosatetraenoate + oxidized [NADPH--hemoprotein reductase] + H2O + H(+)

Left side:
- (5Z,8Z,11Z,14Z)-eicosatetraenoate [arachidonate]: CHEBI:32395; formula C20H31O2, charge -1; SMILES CCCCC/C=C\C/C=C\C/C=C\C/C=C\CCCC(=O)[O-]
- reduced [NADPH--hemoprotein reductase]: GENERIC:11964; reactive part FMNH2 (CHEBI:57618)
- O2 [dioxygen]: CHEBI:15379; formula O2, charge 0; SMILES O=O
Right side:
- 19-hydroxy-(5Z,8Z,11Z,14Z)-eicosatetraenoate [19-HETE(1−)]: CHEBI:76627; formula C20H31O3, charge -1; SMILES CC(O)CCC/C=C\C/C=C\C/C=C\C/C=C\CCCC(=O)[O-]
- oxidized [NADPH--hemoprotein reductase]: GENERIC:11965; reactive part FMN (CHEBI:58210)
- H2O [water]: CHEBI:15377; formula H2O, charge 0; SMILES O
- H(+) [hydron]: CHEBI:15378; formula H, charge 1; SMILES [H+]
Reaction SMILES (left to right): CCCCC/C=C\C/C=C\C/C=C\C/C=C\CCCC(=O)[O-].CC1=C(C)C=C2C(=C1)NC1=C(NC(=O)NC1=O)N2C[C@H](O)[C@H](O)[C@H](O)COP(=O)([O-])[O-].O=O>>CC(O)CCC/C=C\C/C=C\C/C=C\C/C=C\CCCC(=O)[O-].CC1=C(C)C=C2C(=C1)/N=C1/C(=O)[N-]C(=O)N=C1N2C[C@H](O)[C@H](O)[C@H](O)COP(=O)([O-])[O-].[H]O[H].[H+]
Status: approved, chemically balanced.
Gene Ontology function: GO:0120502 fatty acid omega-1 hydroxylase activity
Specific form of: an (omega-1)-ethyl fatty acid + reduced [NADPH--hemoprotein reductase] + O2 = an (omega-1)-hydroxy fatty acid + oxidized [NADPH--hemoprotein reductase] + H2O + H(+) (RHEA:44548)

Enzymes curated in Swiss-Prot (34 proteins, 16 organisms):
- Homo sapiens (Human): CYP1A1, Cytochrome P450 1A1 (P04798; physiological direction left-to-right; experimental; PMID:15041462, PMID:18577768); CYP1A2, Cytochrome P450 1A2 (P05177; physiological direction left-to-right; experimental; PMID:9435160); CYP2C9, Cytochrome P450 2C9 (P11712; physiological direction left-to-right; experimental; PMID:9435160, PMID:9866708); CYP2C19, Cytochrome P450 2C19 (P33261; physiological direction left-to-right; experimental; PMID:10411572, PMID:18577768); CYP2U1, Cytochrome P450 2U1 (Q7Z449; physiological direction left-to-right; experimental; PMID:14660610, PMID:24563460)
- Mus musculus (Mouse): Cyp4a12b, Cytochrome P450 4A12B (A2A974; physiological direction left-to-right; experimental; PMID:17112342); Cyp1a1, Cytochrome P450 1A1 (P00184; physiological direction left-to-right; by similarity); Cyp1a2, Cytochrome P450 1A2 (P00186; physiological direction left-to-right; by similarity); Cyp4a12a, Cytochrome P450 4A12A (Q91WL5; physiological direction left-to-right; experimental; PMID:17112342); Cyp2u1, Cytochrome P450 2U1 (Q9CX98; physiological direction left-to-right; by similarity)
- Rattus norvegicus (Rat): Cyp1a1, Cytochrome P450 1A1 (P00185; physiological direction left-to-right; by similarity); Cyp1a2, Cytochrome P450 1A2 (P04799; physiological direction left-to-right; by similarity); Cyp2u1, Cytochrome P450 2U1 (Q4V8D1; physiological direction left-to-right; by similarity); CYP2J4, Cytochrome P450 2J4 (Q9QXF7; physiological direction left-to-right; experimental; PMID:9143331)
- Balaenoptera acutorostrata (Common minke whale) (Balaena rostrata): CYP1A2, Cytochrome P450 1A2 (Q3LFT9; physiological direction left-to-right; by similarity); CYP1A1, Cytochrome P450 1A1 (Q3LFU0; physiological direction left-to-right; by similarity)
- Bos taurus (Bovine): CYP2U1, Cytochrome P450 2U1 (Q0IIF9; physiological direction left-to-right; by similarity)
- Callithrix jacchus (White-tufted-ear marmoset) (Simia Jacchus): CYP1A2, Cytochrome P450 1A2 (O77810; physiological direction left-to-right; by similarity)
- Canis lupus familiaris (Dog) (Canis familiaris): CYP1A1, Cytochrome P450 1A1 (P56590; physiological direction left-to-right; by similarity); CYP1A2, Cytochrome P450 1A2 (P56592; physiological direction left-to-right; by similarity)
- Cavia porcellus (Guinea pig): CYP1A1, Cytochrome P450 1A1 (Q06367; physiological direction left-to-right; by similarity); CYP1A2, Cytochrome P450 1A2 (Q64391; physiological direction left-to-right; by similarity)
- Felis catus (Cat) (Felis silvestris catus): CYP1A2, Cytochrome P450 1A2 (Q5KQT6; physiological direction left-to-right; by similarity); CYP1A1, Cytochrome P450 1A1 (Q5KQT7; physiological direction left-to-right; by similarity)
- Macaca fascicularis (Crab-eating macaque) (Cynomolgus monkey): CYP1A2, Cytochrome P450 1A2 (O77809; physiological direction left-to-right; by similarity); CYP1A1, Cytochrome P450 1A1 (P33616; physiological direction left-to-right; by similarity)
- Macaca fuscata fuscata (Japanese macaque): CYP1A2, Cytochrome P450 1A2 (Q4H4C3; physiological direction left-to-right; by similarity)
- Macaca mulatta (Rhesus macaque): CYP1A1, Cytochrome P450 1A1 (Q6GUR1; physiological direction left-to-right; by similarity)
- Mesocricetus auratus (Golden hamster): CYP1A2, Cytochrome P450 1A2 (P24453; physiological direction left-to-right; by similarity); CYP1A1, Cytochrome P450 1A1 (Q00557; physiological direction left-to-right; by similarity)
- Oryctolagus cuniculus (Rabbit): CYP1A2, Cytochrome P450 1A2 (P00187; physiological direction left-to-right; by similarity); CYP1A1, Cytochrome P450 1A1 (P05176; physiological direction left-to-right; by similarity)
- Ovis aries (Sheep): CYP1A1, Cytochrome P450 1A1 (P56591; physiological direction left-to-right; by similarity)
- Pongo abelii (Sumatran orangutan) (Pongo pygmaeus abelii): CYP1A2, Cytochrome P450 1A2 (Q5RBQ1; physiological direction left-to-right; by similarity)

Literature: PMID:17112342, PMID:18577768, PMID:9866708, PMID:15041462, PMID:9435160, PMID:14660610, PMID:24563460, PMID:9143331
